EC 3.5.1.82: N-acyl-D-glutamate deacylase

Reaction catalysed:
- an N-acyl-D-glutamate + H2O = D-glutamate + a carboxylate
Other names: N-acyl-D-glutamate amidohydrolase
Class: Hydrolases (EC 3.-.-.-) > Acting on carbon-nitrogen bonds, other than peptide bonds (EC 3.5.-.-) > In linear amides (EC 3.5.1.-)
Rhea reactions: an N-acyl-D-glutamate + H2O = D-glutamate + a carboxylate (RHEA:12833)
Cofactors recorded on its proteins: Zn(2+) (1)

Swiss-Prot proteins (1 in 1 organisms):
- Alcaligenes xylosoxydans xylosoxydans (Achromobacter xylosoxidans): dag (P94211)
